Organism: Escherichia coli K-12 MG1655
Source: ECMDB

Reactions of these enzymes among the pathway's metabolites:
1. Curcumin + Hydrogen ion + NADPH + curcumin => NADP + Dihydrocurcumin; enzyme: Putative NADP-dependent oxidoreductase yncB (yncB)
2. Dihydrocurcumin + Hydrogen ion + NADPH => Tetrahydrocurcumin + NADP; enzyme: Putative NADP-dependent oxidoreductase yncB (yncB)

Proteins:
Putative NADP-dependent oxidoreductase yncB (yncB, b1449, P76113)

Metabolites:
Dihydrocurcumin; Hydrogen ion; NADP; NADPH; Tetrahydrocurcumin; curcumin

Pathway: curcumin degradation (PW001896)